SRSF10 (serine/arginine-rich splicing factor 10)
Signalling relations curated in SPIKE. Organism: Homo sapiens.

- Upstream: MIR29C inhibits (-) SRSF10 [Sengupta 2008, PMID 18390668]
- Interacts with: SFN [PMID 15778465]; FUS (IP) [PMID 9774382, 16713569]; YWHAQ (Y2H) [PMID 17145710, 17353931]; GRB2 (Y2H) [PMID 17145710]; YWHAG (Y2H) [PMID 15324660, 17145710]; YWHAB [PMID 15324660]